Ceruletide (USAN/INN)
KEGG drug D03442

[Properties]
Formula: C58H73N13O21S2
Exact mass: 1351.4485
Mol weight: 1352.41

[Efficacy]
Stimulant (gastric secretory)

[Targets]
CCKAR

[Pathways of the targets]
Neuroactive ligand-receptor interaction (hsa04080)
Pancreatic secretion (hsa04972)

[Classification]
Anatomical Therapeutic Chemical (ATC) classification > V VARIOUS > V04 DIAGNOSTIC AGENTS > V04C OTHER DIAGNOSTIC AGENTS > V04CC Tests for bile duct patency > V04CC04 Ceruletide
Target-based classification of drugs > G Protein-coupled receptors > Rhodopsin family > Cholecystokinin > CCKAR

[Comment]
ATC code: V04CC04
Chemical structure group: DG01165

[Cross-references]
CAS: 17650-98-5
PubChem: 17397582
ChEBI: 59219
LigandBox: D03442
NIKKAJI: J3.143G
